Reaction: 3-oxoisoapionate (MNXM1108589) + H(+) (MNXM1) = CO2 (MNXM13) + L-erythrulose (MNXM59384)
Mass and charge balanced.

The same reaction in each source database:
- KEGG: 3-Oxoisoapionate <=> L-Erythrulose + CO2
- MetaCyc: 3-oxoisoapionate + H+ => L-erythrulose + CO2
- Rhea: 3-oxoisoapionate + H(+) = L-erythrulose + CO2

Names: 3-oxoisoapionate carboxy-lyase; 3-oxoisoapionate decarboxylase
EC numbers: 4.1.1.120 (3-oxoisoapionate decarboxylase)
Source identifiers: KEGG R12609, MetaCyc RXN-20937, Rhea 57052
MetaNetX MNXR170843
